propanoyl CoA degradation I

4 reactions in ModelSEED biochemistry, ordered through shared intermediates.

1. Propanoyl-CoA:carbon-dioxide ligase (ADP-forming) (rxn01355): ATP + Propionyl-CoA + H2CO3 <=> ADP + Phosphate + H+ + D-methylmalonyl-CoA. EC 6.4.1.3; dG'0 1.0 +/- 2.8 kcal/mol (openTECR)
2. Methylmalonyl-CoA epimerase (rxn01996): L-methylmalonyl-CoA <=> D-methylmalonyl-CoA. EC 5.1.99.1; dG'0 -0.0 +/- 0.0 kcal/mol (openTECR)
3. unnamed reaction (rxn47473): (nothing) => L-methylmalonyl-CoA
4. (R)-Methylmalonyl-CoA CoA-carbonylmutase (rxn00602): L-methylmalonyl-CoA <=> Succinyl-CoA. EC 5.4.99.2; dG'0 -1.8 +/- 0.1 kcal/mol (openTECR)

Classes: 2-Oxobutanoate Degradation; Propanoate Degradation; L-methionine Degradation; Autotrophic CO2 Fixation; CO2 Fixation; Fermentation to Short-Chain Fatty Acids; C1 Compound Utilization and Assimilation; ; Carboxylate Degradation; Proteinogenic Amino Acid Degradation; Amino Acid Degradation; Generation of Precursor Metabolite and Energy; Degradation/Utilization/Assimilation

Contained in: 2-oxobutanoate degradation I; anaerobic energy metabolism (invertebrates, mitochondrial); 3-hydroxypropanoate cycle; superpathway of anaerobic energy metabolism (invertebrates); superpathway of L-methionine salvage and degradation; methylaspartate cycle; superpathway of the 3-hydroxypropanoate cycle; 3-hydroxypropanoate/4-hydroxybutanate cycle